MetaCyc pathway: (E,E)-4,8,12-trimethyltrideca-1,3,7,11-tetraene biosynthesis

3 reactions in ModelSEED biochemistry, ordered through shared intermediates.

1. rxn20915 | (E,E)-geranyllinalool synthase | H2O + Geranylgeranyl diphosphate => PPi + (E,E)-geranyllinalool | EC 4.2.3.144
2. rxn25038 | RXN-8620.c | NADPH + O2 + H+ + (E,E)-geranyllinalool => 2 H2O + NADP + 4,8,12-trimethyl-1,3,7,11-tridecatetraene + 1-buten-3-one
3. rxn47038 | unnamed reaction | O2 + Reduced flavin + (E,E)-geranyllinalool <=> 2 H2O + H+ + Flavin + 4,8,12-trimethyl-1,3,7,11-tridecatetraene + 1-buten-3-one | EC 1.14.14.58

Classes: Terpenoid Biosynthesis; Secondary Metabolite Biosynthesis